Automatic matches of the figure's words to Homo sapiens gene names (unchecked): SKP2, ACAP1, BAD, TSC2, GSK3B, MDM2, PAK1, MTOR

Caption: Akt regulates numerous biological functions by phosphorylating distinct protein substrates. For instance, Akt protects cells from apoptosis by phosphorylating and inactivating proapoptotic proteins, such as Bad and Foxo3a. Akt regulates cell growth and protein translation by phosphorylating and inactivating TSC2, resulting in activation of the mTOR pathway. Akt regulates cell cycle progression and tumorigenesis by phosphorylating and activating oncogenic proteins, such as Skp2, Mdm2, and IKKα. Akt can orchestrate glucose metabolism by regulating the activity of GSK3β. Akt may also regulate cell migration by inducing the phosphorylation and activation of Skp2, Girdin/APE, ACAP1, and PAK1.
Paper: Regulation of Akt signaling activation by ubiquitination. Wei-Lei Yang, et al. Cell Cycle. ;9(3):487-497. PMC3077544, Figure 2
Pathway figure: Akt regulates numerous biological functions by phosphorylating distinct protein substrates
